Caption: Pathophysiology of migraine. The components of the calcitonin gene-related peptide (CGRP) receptor (receptor amplifying membrane protein 1 [RAMP1] and calcitonin receptor-like receptor [CLR]) and the signal pathway from receptor component protein (RCP) to the adenylyl cyclase system [9, 13]. (a) Step 1: Upon release of CGRP, it docks into the space between CLR and RAMP1, causing its activation. Step 2: After activation it is removed from the cell surface and internalizes into the cell and couples with a receptor component protein (RCP) and adenylyl cyclase. This raises CAMP levels and in turn activates protein kinase A (PKA) and downstream phosphorylation leading to vasodilation and neural function. (b) CGRP antagonist blocks step 1 and hence step 2 and therefore activation of adenylyl cyclase is blocked
Paper: Gepants in Primary Care: A Targeted Approach to Acute and Preventive Treatment of Migraine. Maureen A. Moriarty, et al. Pain Ther. 2025 Jun 27;14(4). PMC12279633, F2
Pathway figure: Pathophysiology of migraine
